Organism: Salmonella arizonae (strain ATCC BAA-731 / CDC346-86 / RSK2980)

Member: Anhydro-N-acetylmuramic acid kinase, gene anmK (SARI_01536), UniProt A9MEH5, EC 2.7.1.170
  1,6-anhydro-N-acetyl-beta-muramate + ATP + H2O = N-acetyl-D-muramate 6-phosphate + ADP + H(+) [RHEA:24952]
  Function: Catalyzes the specific phosphorylation of 1,6-anhydro-N-acetylmuramic acid (anhMurNAc) with the simultaneous cleavage of the 1,6-anhydro ring, generating MurNAc-6-P. Is required for the utilization of anhMurNAc either imported from the medium or derived from its own cell wall murein, and thus plays a role in cell wall recycling.
  Evidence for the pathway: by sequence model

Pathway: 1,6-anhydro-N-acetylmuramate degradation (amino-sugar metabolism) in Salmonella arizonae (strain ATCC BAA-731 / CDC346-86 / RSK2980).
